RHEA:27870: 2-hydroxy-6-oxo-6-(2-aminophenyl)hexa-2,4-dienoate hydrolase

Enzyme classification: EC 3.7.1.13, 2-hydroxy-6-oxo-6-(2-aminophenyl)hexa-2,4-dienoate hydrolase
Equation: (2E,4E)-6-(2-aminophenyl)-2-hydroxy-6-oxohexa-2,4-dienoate + H2O = (2E)-2-hydroxypenta-2,4-dienoate + anthranilate + H(+)
Left side:
- (2E,4E)-6-(2-aminophenyl)-2-hydroxy-6-oxohexa-2,4-dienoate: CHEBI:60885; formula C12H10NO4, charge -1; SMILES Nc1ccccc1C(=O)/C=C/C=C(/O)C(=O)[O-]
- H2O [water]: CHEBI:15377; formula H2O, charge 0; SMILES O
Right side:
- (2E)-2-hydroxypenta-2,4-dienoate: CHEBI:60886; formula C5H5O3, charge -1; SMILES C=C/C=C(/O)C(=O)[O-]
- anthranilate: CHEBI:16567; formula C7H6NO2, charge -1; SMILES Nc1ccccc1C(=O)[O-]
- H(+) [hydron]: CHEBI:15378; formula H, charge 1; SMILES [H+]
Reaction SMILES (left to right): NC1=CC=CC=C1C(=O)/C=C/C=C(/O)C(=O)[O-].[H]O[H]>>[H]/C(C=C)=C(\O)C(=O)[O-].NC1=C(C(=O)[O-])C=CC=C1.[H+]
Status: approved, chemically balanced.
Gene Ontology function: GO:0018768 2-hydroxy-6-oxo-6-(2'-aminophenyl)hexa-2,4-dienoate hydrolase activity
Cross-references: MetaCyc RXN-11543; KEGG R05365

Enzymes curated in Swiss-Prot (1 proteins, 1 organisms):
- Metapseudomonas resinovorans (Pseudomonas resinovorans): carC, 2-hydroxy-6-oxo-6-(2'-aminophenyl)hexa-2,4-dienoic acid hydrolase (Q9AQM4; experimental; PMID:12619671, PMID:12651123)

Literature: PMID:12619671, PMID:12651123
